Reaction: NADH + 2,3,5,6-tetrachloro-1,4-benzoquinone = 2,3,5,6-tetrachlorohydroquinone + H(+) + NAD(+)
Mass and charge balanced.
Compounds:
- NADH (MNXM10; chebi:57945), C21H27N7O14P2, charge -2, SMILES NC(=O)C1=CN([C@@H]2O[C@H](COP(=O)([O-])OP(=O)([O-])OC[C@H]3O[C@@H](N4C=NC5=C4N=CN=C5N)[C@H](O)[C@@H]3O)[C@@H](O)[C@H]2O)C=CC1
- 2,3,5,6-tetrachloro-1,4-benzoquinone (MNXM12994; chebi:36703), C6Cl4O2, charge 0, SMILES O=C1C(Cl)=C(Cl)C(=O)C(Cl)=C1Cl
- 2,3,5,6-tetrachlorohydroquinone (MNXM1622; chebi:57994), C6Cl4O2, charge -2, SMILES [O-]C1=C(Cl)C(Cl)=C([O-])C(Cl)=C1Cl
- H(+) (MNXM1; mnx:PROTON), H, charge 1, SMILES [H+]
- NAD(+) (MNXM8; chebi:57540), C21H26N7O14P2, charge -1, SMILES NC(=O)C1=CC=C[N+]([C@@H]2O[C@H](COP(=O)([O-])OP(=O)([O-])OC[C@H]3O[C@@H](N4C=NC5=C4N=CN=C5N)[C@H](O)[C@@H]3O)[C@@H](O)[C@H]2O)=C1

The same reaction in each source database:
- KEGG: Tetrachlorohydroquinone + NAD+ <=> Chloranil + NADH + H+
- MetaCyc: 2,3,5,6-tetrachlorohydroquinone + NAD+ + H+ <= 2,3,5,6-tetrachloro-1,4-benzoquinone + NADH
- Rhea: 2,3,5,6-tetrachlorohydroquinone + NAD(+) + H(+) = 2,3,5,6-tetrachloro-1,4-benzoquinone + NADH
- ModelSEED: NAD + Tetrachlorohydroquinone = NADH + Chloranil

Names: 2,3,5,6-tetrachlorohydroquinone:NAD+ oxidoreductase; tetrachlorobenzoquinone reductase
EC numbers: 1.1.1.404 (tetrachlorobenzoquinone reductase)
Source identifiers: KEGG R11585, MetaCyc RXN-18404, Rhea 51888, ModelSEED rxn45886
MetaNetX MNXR169757
